MYC (MYC proto-oncogene, bHLH transcription factor) (part 3 of 5)
Homo sapiens, CollecTRI2

Regulator class: DNA-binding transcription factor
Content: signed links from curated resources and from text mining of abstracts (ExTRI2); counts in brackets are statements of an increase or a decrease

Activated targets, continued:
- RANBP1: ExTRI2, TFactS; PMID 11085504, 34201061
- RANGAP1: ExTRI2; PMID 30542505
- RB1: ExTRI2 (2 up, 0 down); PMID 25630654, 34862309, 9468463, 26529363
- RBM3: ExTRI2, HTRI; PMID 12695333, 21593448
- RBP1: TFactS; PMID 11085504
- RBPJ: ExTRI2 (2 up, 0 down); PMID 27322058, 27322055
- RCC1: ExTRI2, HTRI, TRRUST, TFactS, DoRothEA_A (7 up, 1 down); PMID 12695333, 9178906, 14519204, 9792927, 36849955
- RCN2: ExTRI2; PMID 34094681
- RER1: ExTRI2; PMID 9309388
- REXO1: ExTRI2; PMID 26923603
- RFC2: HTRI, TFactS, DoRothEA_A (2 up, 0 down); PMID 12747840
- RFFL: ExTRI2; PMID 24114843
- RFX1: ExTRI2; PMID 10642512
- RHOA: ExTRI2, NTNU Curated, Pavlidis2021 (18 up, 2 down); PMID 22159222, 22235332, 20383141, 24317511, 27641332, 29206819, 29377108, 31526394 and 4 more
- RHOB: TFactS; PMID 11085504
- RIOK1: ExTRI2; PMID 37301535
- RIOX2: TFactS, NTNU Curated; PMID 12091391
- RMRP: ExTRI2; PMID 30389523
- RN7SL1: ExTRI2; PMID 28709002
- RNF2: ExTRI2; PMID 29050200
- ROMO1: ExTRI2 (2 up, 0 down); PMID 21558421, 36533424
- RPIA: ExTRI2; PMID 30470748
- RPL10: HTRI, TFactS, DoRothEA_A (2 up, 0 down); PMID 12695333, 11085504
- RPL11: ExTRI2, NTNU Curated (6 up, 1 down); PMID 17599065, 18032916, 31292158, 27231235, 37157887
- RPL12 (ribosomal protein L12): TFactS; PMID 11085504
- RPL13: TFactS, DoRothEA_A (2 up, 0 down); PMID 11085504
- RPL19 (ribosomal protein L19): HTRI, TFactS, DoRothEA_A (2 up, 0 down); PMID 12695333, 11085504
- RPL21: TFactS, GEREDB; PMID 11085504, 16770008
- RPL22: HTRI, TFactS, DoRothEA_A (2 up, 0 down); PMID 12695333, 11085504
- RPL23: ExTRI2, TFactS, DoRothEA_A (2 up, 0 down); PMID 11085504, 14519204, 28539603
- RPL26: HTRI, TFactS, DoRothEA_A (2 up, 0 down); PMID 12747840, 11085504
- RPL27: HTRI, TFactS, DoRothEA_A (2 up, 0 down); PMID 12747840, 11085504
- RPL3: ExTRI2, HTRI, TFactS, DoRothEA_A (3 up, 0 down); PMID 12747840, 11983916, 14519204, 36150502
- RPL30: TFactS; PMID 11085504
- RPL32: TFactS, DoRothEA_A (2 up, 0 down); PMID 11983916, 11085504
- RPL35: TFactS; PMID 11085504
- RPL36A: TFactS; PMID 11085504
- RPL41: TFactS; PMID 11085504
- RPL5: ExTRI2, TFactS (3 up, 0 down); PMID 11085504, 31292158
- RPL6 (ribosomal protein L6): TFactS, DoRothEA_A (2 up, 0 down); PMID 11085504, 14519204
- RPL7: TFactS; PMID 11085504
- RPL9: TFactS; PMID 11085504
- RPLP1: TFactS; PMID 11085504
- RPS12: TFactS; PMID 11085504
- RPS13: TFactS; PMID 11085504, 12808131
- RPS15A: TFactS, DoRothEA_A (2 up, 0 down); PMID 11085504, 14519204
- RPS16: HTRI, TFactS, DoRothEA_A (2 up, 0 down); PMID 12747840, 11085504
- RPS18: TFactS; PMID 11085504
- RPS19: ExTRI2, HTRI, TFactS, DoRothEA_A (4 up, 0 down); PMID 12695333, 11085504, 1280813, 29976410
- RPS20: TFactS, DoRothEA_A (2 up, 0 down); PMID 11085504, 12808131
- RPS23: TFactS; PMID 11085504
- RPS7: ExTRI2, TFactS; PMID 11085504, 30247545
- RPS9: TFactS; PMID 11085504
- RRAGD: ExTRI2; PMID 33434687
- RREB1: ExTRI2; PMID 7715603
- RSPO1: ExTRI2 (2 up, 0 down); PMID 26889781
- RUNX2: ExTRI2 (3 up, 1 down); PMID 34977008, 11313958, 12732183, 11932403, 29792351
- RUVBL2: ExTRI2, TFactS (2 up, 0 down); PMID 11983916, 31572066
- S100A6: ExTRI2 (2 up, 0 down); PMID 34060533, 37670392
- SACK1F: ExTRI2 (3 up, 0 down); PMID 38104106
- SACK1H: ExTRI2 (2 up, 0 down); PMID 28607447
- SAE1: ExTRI2 (4 up, 0 down); PMID 22679563
- SALL4: ExTRI2; PMID 28639477
- SCARB1: ExTRI2, TFactS, DoRothEA_A (3 up, 0 down); PMID 11983916, 22067385
- SCD: ExTRI2 (3 up, 0 down); PMID 38070637, 29381485
- SCGB1A1: ExTRI2; PMID 11817538
- SCRIB: ExTRI2; PMID 35501367
- SERPINI1: ExTRI2, Pavlidis2021 (2 up, 0 down); PMID 19442737
- SETDB1: ExTRI2; PMID 29926931
- SGK1 (serum/glucocorticoid regulated kinase 1): GEREDB; PMID 20861224
- SGO1: ExTRI2; PMID 27539729
- SH3TC2: ExTRI2; PMID 30907403
- SHH: ExTRI2; PMID 26766587
- SHMT1: ExTRI2, TRRUST, TFactS, SIGNOR, DoRothEA_A (3 up, 0 down); PMID 12138190, 18628958, 12702757
- SHMT2 (serine hydroxymethyltransferase 2): ExTRI2, SIGNOR (3 up, 0 down); PMID 18628958, 12138190, 25186948, 35018218, 12702757
- SIAH1: ExTRI2; PMID 19775288
- SIRT1: ExTRI2, HTRI, DoRothEA_A (12 up, 1 down); PMID 12695333, 28943955, 25965392, 22190494, 25280219, 30460421, 23024800
- SIRT2: SIGNOR (2 up, 0 down); PMID 23175188
- SKP2: ExTRI2, NTNU Curated (14 up, 2 down); PMID 21245140, 31822694, 24095829, 31980175, 23792459, 22710719, 25051361, 35264707 and 5 more
- SLC15A1: ExTRI2; PMID 11483006
- SLC16A1: ExTRI2 (6 up, 0 down); PMID 27880818, 29248131, 19239227, 26434591, 36867943, 27729975, 24285728
- SLC16A7 (solute carrier family 16 member 7): ExTRI2 (3 up, 0 down); PMID 26434591
- SLC17A9: ExTRI2; PMID 37818081
- SLC1A5: ExTRI2 (10 up, 2 down); PMID 34075790, 31416966, 31922097, 32021249, 30909319, 26636483, 34525179, 23661628 and 6 more
- SLC22A1: ExTRI2; PMID 19239227
- SLC25A21: ExTRI2 (2 up, 0 down); PMID 9371770, 9916997
- SLC25A3: HTRI, TFactS, DoRothEA_A (2 up, 0 down); PMID 12747840
- SLC25A4: TFactS; PMID 11085504
- SLC2A1: ExTRI2, SIGNOR, GEREDB (10 up, 3 down); PMID 10823814, 33850556, 35689245, 33760210, 36602428, 36586500, 27485204, 23178880 and 7 more
- SLC2A4: ExTRI2, HTRI, DoRothEA_A; PMID 12695333, 31669265, 12196464, 12478066, 10330141, 16339278, 11134650, 36093068 and 1 more
- SLC43A1: ExTRI2; PMID 29281830
- SLC5A6: ExTRI2; PMID 37946084
- SLC6A6: ExTRI2; PMID 31468430
- SLC7A1: ExTRI2; PMID 17494634
- SLC7A11: ExTRI2; PMID 35402284, 34315763
- SLC7A5: ExTRI2 (10 up, 0 down); PMID 29281830, 22736142, 31922097, 37094160, 31416966, 25144923, 31601917, 37195082 and 1 more
- SMAD7: ExTRI2, HTRI; PMID 12695333, 37350664
- SMN1: HTRI, TFactS; PMID 12747840
- SMN2: DoRothEA_A; PMID 12747840
- SMYD2: ExTRI2; PMID 27655694
- SNAI1: ExTRI2, Pavlidis2021 (16 up, 0 down); PMID 18978814, 27543492, 37720048, 27595504, 34168109, 29556313, 26164082, 35179222 and 4 more
- SNAI2: ExTRI2 (2 up, 0 down); PMID 30688660, 27451973, 29472550
- SNHG11: ExTRI2; PMID 32439170
- SNHG12: ExTRI2 (5 up, 0 down); PMID 28337281, 30825244, 31943193, 35938968
- SNHG16: ExTRI2 (4 up, 0 down); PMID 30607006
- SNHG7: ExTRI2 (2 up, 0 down); PMID 31897328
- SNRPB: ExTRI2, HTRI, TFactS, DoRothEA_A (4 up, 0 down); PMID 12747840, 31930637
- SNRPD3: TFactS, DoRothEA_A (2 up, 0 down); PMID 11085504
- SOD2: ExTRI2 (2 up, 0 down); PMID 25578561, 25552924
- SOX11: ExTRI2; PMID 22967417, 35033084
- SOX18: ExTRI2; PMID 26427040
- SOX2: ExTRI2 (8 up, 0 down); PMID 26447186, 27821172, 25151964, 35933409, 33153498, 37147666, 26159421, 31061957 and 2 more
- SOX4: ExTRI2 (3 up, 0 down); PMID 31560094
- SPARC: ExTRI2; PMID 29152770
- SPIB: ExTRI2, TFactS; PMID 36894688
- SPTLC1: ExTRI2; PMID 36209197
- SPZ1: ExTRI2; PMID 34749766
- SQLE: ExTRI2 (4 up, 0 down); PMID 37705742, 37781510, 33791309
- SREBF1: ExTRI2 (4 up, 0 down); PMID 37173608, 32728616, 33340617, 31447321
- SRM: ExTRI2, HTRI, TFactS, DoRothEA_A (4 up, 0 down); PMID 12695333, 11085504, 11983916, 14519204, 34843906, 20103729, 27433286, 20103728
- SRSF1: ExTRI2, HTRI, TRRUST, TFactS, DoRothEA_A (8 up, 0 down); PMID 18414489, 12747840, 22545246, 36199071, 23935626, 37098965
- SRSF10: ExTRI2; PMID 37572497
- SRSF2: ExTRI2, TFactS; PMID 11085504, 11498788
- SSBP1: ExTRI2; PMID 30856376
- ST3GAL1: ExTRI2, TRRUST, SIGNOR, DoRothEA_A (5 up, 0 down); PMID 22547830, 29906246
- ST3GAL3 (ST3 beta-galactoside alpha-2,3-sialyltransferase 3): TRRUST, SIGNOR (3 up, 0 down); PMID 22547830
- ST3GAL4: TRRUST, SIGNOR (3 up, 0 down); PMID 22547830
- STAT3: ExTRI2 (6 up, 0 down); PMID 15677471, 31191540, 37749554, 28159923, 27875298, 36287175
- STAT5A: ExTRI2; PMID 15689376
- STAT6: ExTRI2, HTRI, TFactS, DoRothEA_A; PMID 12695333, 22067385
- STING1: Pavlidis2021 (3 up, 0 down); PMID 27835584
- STK11: ExTRI2; PMID 32478334
- STK31: ExTRI2 (3 up, 0 down); PMID 31894338
- STMN1: ExTRI2, HTRI, TFactS, DoRothEA_A (2 up, 1 down); PMID 12695333, 21921041, 32377743, 21667264
- SULT2B1: ExTRI2 (3 up, 0 down); PMID 34921134
- SUMO2: TFactS; PMID 11085504
- SURF1: ExTRI2, TRRUST, SIGNOR, NTNU Curated (6 up, 0 down); PMID 10858544
- SURF2: ExTRI2, TRRUST (2 up, 0 down); PMID 10858544
- TAF4B: ExTRI2, GEREDB (4 up, 0 down); PMID 19020761
- TAFA5: ExTRI2; PMID 28993399
- TBL1X (transducin beta like 1 X-linked): ExTRI2; PMID 35173544
- TBP: ExTRI2; PMID 8755740, 31686052, 15663936
- TBX3: ExTRI2, Pavlidis2021 (6 up, 0 down); PMID 26266831, 35145908, 32632086, 17283120
- TCF3: ExTRI2, GEREDB (2 up, 0 down); PMID 19881537
- TDG: ExTRI2; PMID 26603296
- TEAD1: ExTRI2 (2 up, 0 down); PMID 22545246, 37531433
- TERC: ExTRI2 (2 up, 0 down); PMID 28888037
- TERF2: ExTRI2; PMID 15735711
- TERT: ExTRI2, HTRI, TRRUST, TFactS, GOA, NTNU Curated, Pavlidis2021, DoRothEA_A (60 up, 8 down); PMID 11274400, 12695333, 10022128, 15595642, 18226852, 18754863, 21132266, 22207128 and 79 more
- TET3: ExTRI2; PMID 34997181
- TFAM: ExTRI2, TRRUST, IntAct, Pavlidis2021 (3 up, 0 down); PMID 15988031, 24360282, 28709643, 31761563
- TFAP4 (transcription factor AP-4): ExTRI2, TRRUST, DoRothEA_A (13 up, 0 down); PMID 19270520, 18818310, 37705742, 33567514, 27448979, 25195135, 26573731, 23752226 and 5 more
- TFDP2: ExTRI2; PMID 25630654
- TFF2: ExTRI2; PMID 12377807
- TFRC: ExTRI2, HTRI, TRRUST, TFactS, GEREDB, DoRothEA_A (6 up, 1 down); PMID 12695333, 16466700, 14519204, 20631077, 30228208, 23001181, 28592703, 28848040 and 4 more
- TGFA: ExTRI2 (2 up, 0 down); PMID 7794793, 1399125
- TGFB1: ExTRI2, HTRI, TFactS, DoRothEA_A (8 up, 0 down); PMID 12695333, 26354330, 31570856, 16901764, 32730779, 26508814, 18271930, 31171361 and 3 more
- TGFB3: ExTRI2, HTRI, TFactS, DoRothEA_A; PMID 12695333, 1922083
- THRAP3: HTRI, TFactS, DoRothEA_A (2 up, 0 down); PMID 12747840, 12808131
- TIAM1: ExTRI2; PMID 24501217
- TIMM13: ExTRI2; PMID 22772991
- TKT: ExTRI2, NTNU Curated (3 up, 0 down); PMID 9212167, 33859744
- TLE4: TFactS; PMID 11085504
- TNF: ExTRI2 (5 up, 1 down); PMID 38082328, 26508814, 32779435, 31344482, 29143973, 8182922
- TNFRSF10B (TNF receptor superfamily member 10b): ExTRI2, TRRUST (13 up, 0 down); PMID 15144957, 28281970, 18544564, 26463141, 25796504, 33483421, 18701488, 21513580 and 3 more
- TNFRSF12A (TNF receptor superfamily member 12A): ExTRI2; PMID 10751351
- TNFRSF1B: ExTRI2; PMID 34136184
- TNFSF11: ExTRI2, NTNU Curated (5 up, 0 down); PMID 22330139, 23857601
- TNNT2: ExTRI2; PMID 27154817
- TOP2A: ExTRI2; PMID 7715770, 2557917
- TP53: ExTRI2, TRRUST, TFactS, GOA, Pavlidis2021, DoRothEA_A (72 up, 23 down); PMID 8494784, 19086036, 14519204, 10962037, 9674700, 9694806, 7969121, 10348347 and 82 more
- TP73: ExTRI2, TRRUST (3 up, 0 down); PMID 11115495
- TPI1: ExTRI2 (2 up, 0 down); PMID 36602428, 15199147
- TPO: ExTRI2; PMID 2183036
- TPP2: ExTRI2, TFactS (2 up, 0 down); PMID 15735022, 11231578
- TPX2: ExTRI2; PMID 30542505, 25632068, 7715770
- TRAF4: ExTRI2; PMID 33171493
- TRAK1: TFactS; PMID 11085504
- TRAP1: ExTRI2, TFactS, DoRothEA_A (2 up, 1 down); PMID 11983916, 10737792, 31097545, 36497031
- TRIB1: ExTRI2; PMID 32932846
- TRIB3: ExTRI2; PMID 31406244
- TRIM65: ExTRI2; PMID 33146694
- TRIM71: ExTRI2 (3 up, 0 down); PMID 23097274, 29641997
- TRIP13: ExTRI2, TFactS (4 up, 0 down); PMID 28424416, 33648560
- TSC1: ExTRI2; PMID 30237309
- TSC22D3: ExTRI2, NTNU Curated (2 up, 0 down); PMID 22792400
- TSIX: ExTRI2; PMID 21085182
- TSPO: TFactS; PMID 11983916
- TST: ExTRI2; PMID 29466730
- TWIST1: ExTRI2 (2 up, 0 down); PMID 25475555, 30002443, 29472550, 24011148
- TXN: ExTRI2, HTRI, GEREDB, DoRothEA_A (4 up, 0 down); PMID 12695333, 16099847, 29749372, 12414792, 30042414
- TYMS: ExTRI2, HTRI, TFactS, SIGNOR, DoRothEA_A (6 up, 1 down); PMID 12747840, 18677108, 31648989, 23249808, 30923017
- U2SURP: ExTRI2, HTRI; PMID 12747840, 36907504
- UBE2C: ExTRI2, HTRI, TRRUST, TFactS, DoRothEA_A (5 up, 0 down); PMID 12747840, 22170434, 28560012, 16204036, 30134175
- UBE2N: ExTRI2 (2 up, 0 down); PMID 37724906
- UBE2O: ExTRI2; PMID 31907353
- UBE2S: TFactS; PMID 11085504
- UBTF: ExTRI2, SIGNOR (5 up, 0 down); PMID 15282543, 25890091
- UCN2: TFactS; PMID 11085504
- UCP2: ExTRI2; PMID 34476741
- UHRF1: ExTRI2; PMID 31582837
- ULK3: ExTRI2 (3 up, 0 down); PMID 33289601
- UNG: TFactS; PMID 9490791
- URI1: ExTRI2 (4 up, 0 down); PMID 31739577
- USF2: ExTRI2; PMID 12730682, 15541720
- USP10: ExTRI2 (2 up, 0 down); PMID 29472714
- USP2 (ubiquitin specific peptidase 2): ExTRI2; PMID 34707111
- USP22 (ubiquitin specific peptidase 22): ExTRI2, SIGNOR (4 up, 0 down); PMID 26049753, 25280219, 36123698
- USP28: ExTRI2; PMID 24960159, 35364627
- USP36: ExTRI2; PMID 35133629, 25775507
- USP39: ExTRI2; PMID 33731694
- USP49: ExTRI2; PMID 35367823
- UTRN: ExTRI2; PMID 31061095, 28624623
- UXT: HTRI, TFactS, DoRothEA_A (2 up, 0 down); PMID 12747840
- VAMP3: ExTRI2; PMID 36245126
- VAV1: GEREDB; PMID 15782131
- VCAM1: ExTRI2, GEREDB (4 up, 0 down); PMID 11318876, 10528192, 35256782
- VEGFA: ExTRI2, TRRUST, SIGNOR, DoRothEA_A (34 up, 7 down); PMID 19398483, 18809243, 12368264, 23588859, 30081903, 24940000, 30873824, 17785433 and 25 more
- VEGFC: ExTRI2 (4 up, 0 down); PMID 33128283, 16984727
- VIM (vimentin): ExTRI2 (4 up, 0 down); PMID 32439259, 27595504, 36433941, 23364919, 24474778
- WDR43: ExTRI2; PMID 36525936
- WEE1: ExTRI2; PMID 31919076, 35173547
- WNT1: ExTRI2 (2 up, 0 down); PMID 30451837, 35818191
- WNT10B (Wnt family member 10B): ExTRI2, HTRI, DoRothEA_A (2 up, 0 down); PMID 12747840, 22906261, 35818191
- WNT3A: ExTRI2; PMID 35818191
- WRN: ExTRI2, TRRUST, TFactS, GEREDB, DoRothEA_A (7 up, 0 down); PMID 12842909, 20818171, 21123451
- WSB1: ExTRI2; PMID 35530152
- WT1: ExTRI2, HTRI, TFactS, DoRothEA_A; PMID 12695333, 28059119
- WTAP (WT1 associated protein): ExTRI2; PMID 36845072, 32951457
- WWP1 (WW domain containing E3 ubiquitin protein ligase 1): ExTRI2 (2 up, 0 down); PMID 35264565, 31097636
- XIAP: ExTRI2; PMID 15672685
- XPO1: ExTRI2, TRRUST (2 up, 0 down); PMID 22284678
- XRCC2: ExTRI2, NTNU Curated; PMID 20940401, 33754029, 26300006
- XRCC4: ExTRI2; PMID 20940401, 26300006
- YBX1: ExTRI2, NTNU Curated (11 up, 0 down); PMID 12080043, 22772059, 37345125
- YBX2: ExTRI2, NTNU Curated (2 up, 0 down); PMID 16624424
- YBX3: HTRI, TFactS, DoRothEA_A (2 up, 0 down); PMID 12747840
- YTHDF1: ExTRI2 (4 up, 0 down); PMID 29484125, 33230473, 36889365
- YWHAE (tyrosine 3-monooxygenase/tryptophan 5-monooxygenase activation protein epsilon): TFactS; PMID 11983916
- YWHAZ: ExTRI2; PMID 27764807
- ZBTB16: ExTRI2; PMID 31191540
- ZBTB5: ExTRI2; PMID 33051058
- ZEB1: ExTRI2 (2 up, 0 down); PMID 30038718, 34168109, 37343379, 36349605, 26199140, 29472550
- ZEB2: ExTRI2; PMID 34168109, 26199140, 29472550
- ZMIZ1 (zinc finger MIZ-type containing 1): ExTRI2; PMID 34508303
- ZNF692: ExTRI2 (2 up, 0 down); PMID 37307709, 37851577
- ZNF763: ExTRI2; PMID 30856376
- ZWINT: ExTRI2; PMID 32194714

Repressed targets (414):
- NPAS2: ExTRI2; PMID 27339797
- HOXB13 (homeobox B13): ExTRI2 (2 up, 1 down); PMID 32681068, 26554830, 32885168
- TH: ExTRI2; PMID 36497031
- CYCS: ExTRI2 (0 up, 3 down); PMID 12533512, 30765600, 34268253
- GADD45B: ExTRI2; PMID 23237561
- MIR30A: ExTRI2 (1 up, 2 down); PMID 25311243
- CEBPB: ExTRI2 (1 up, 1 down); PMID 10623469, 25127121
- INTS7: TFactS; PMID 18213392
- SMARCA2: ExTRI2; PMID 23770848
- TP63: ExTRI2; PMID 32292506, 35103750
- CD40 (CD40 molecule): ExTRI2 (0 up, 2 down); PMID 36525476, 35292660
- SIRPA: ExTRI2; PMID 27010069
- ITGAL: ExTRI2 (1 up, 1 down); PMID 2237417, 1653411
- RBM38: ExTRI2; PMID 28399911
- KIT: ExTRI2, GEREDB; PMID 17637497, 7689933
- ABI2: TFactS; PMID 11085504
- FGF13: ExTRI2; PMID 30771425
- DCTN6: ExTRI2 (4 up, 28 down); PMID 12565816, 20059402, 17464290, 16118628, 11384216, 11494151, 30909496, 20197382 and 22 more
- FBXO32: ExTRI2 (0 up, 2 down); PMID 25944903, 37028779
- STAT1: ExTRI2 (1 up, 4 down); PMID 17211884, 30007230, 32200350, 32503978
- RGS4: ExTRI2; PMID 15383626
- DPP4: ExTRI2, NTNU Curated (1 up, 3 down); PMID 21284881, 10430615
- SMARCC2: ExTRI2; PMID 34080022
- CLU: ExTRI2 (1 up, 4 down); PMID 15126350, 20940405, 10092212, 17634137
- SPI1: ExTRI2 (1 up, 1 down); PMID 33426808, 36894688
- ACSL4: TFactS; PMID 11085504
- DKK1: ExTRI2, TRRUST, SIGNOR (0 up, 9 down); PMID 20697356, 17964517, 17485441, 17726380
- BMAL1: ExTRI2 (1 up, 4 down); PMID 31536114, 27339797, 26807442, 26387865, 29230015, 26028291
- AXIN1: ExTRI2; PMID 37811065, 29715580, 15899843
- PRODH: ExTRI2, TRRUST, SIGNOR (0 up, 8 down); PMID 22615405, 22886911, 36681356, 27040799
- IER3: ExTRI2, HTRI, TRRUST, NTNU Curated, DoRothEA_A (0 up, 3 down); PMID 12360408
- JUN: ExTRI2, HTRI, TFactS, DoRothEA_A (3 up, 4 down); PMID 12695333, 18314492, 10217400, 21464545, 10488423, 12014653, 22801218
- MIR23B: ExTRI2 (1 up, 6 down); PMID 20086171, 22615405, 34512173, 26771806
- PDLIM4: ExTRI2; PMID 19623543
- YAP1: ExTRI2 (4 up, 3 down); PMID 27433809, 32623586, 37720048, 26678338, 33268949, 36872049
- CD33: ExTRI2, TRRUST (0 up, 4 down); PMID 19259613
- TCF7L1: ExTRI2 (0 up, 2 down); PMID 26675138
- NCAM1 (neural cell adhesion molecule 1): TFactS; PMID 11085504
- GCN1: TFactS; PMID 11085504
- IFNA1: TRRUST; PMID 16270532
- MFN1: ExTRI2; PMID 32973789, 35085814
- KEAP1: ExTRI2; PMID 26980696
- MAPK3: TFactS; PMID 11085504
- NUCB1: ExTRI2, TFactS (1 up, 1 down); PMID 11085504, 17700062
- BDNF: ExTRI2; PMID 23726881
- ALB: ExTRI2, NTNU Curated (0 up, 2 down); PMID 8076602, 15225874
- CMPK1: ExTRI2; PMID 29852206, 3930155
- IRF1: ExTRI2; PMID 36271030
- CXCL12: ExTRI2; PMID 24039874, 32362830
- GATA2: ExTRI2; PMID 31607132
- MSN: ExTRI2, HTRI, TFactS, DoRothEA_A (0 up, 2 down); PMID 12695333, 11085504, 26427040
- HECTD4: ExTRI2, SIGNOR (0 up, 3 down); PMID 32814769
- MIR150: ExTRI2 (0 up, 6 down); PMID 30049824, 25828893, 30213873, 31631728, 23079661
- HMGB1: ExTRI2 (2 up, 2 down); PMID 37347224, 36552889
- CCNG2: ExTRI2, NTNU Curated (0 up, 4 down); PMID 20697349
- BMP6: ExTRI2; PMID 29254206, 31221783
- PKD1: ExTRI2 (4 up, 1 down); PMID 30388220, 32145315, 19774080
- TUSC3: ExTRI2; PMID 31582837
- FAS (Fas cell surface death receptor): ExTRI2, GEREDB (3 up, 4 down); PMID 10323451, 12452058, 36287175, 28849062, 9794227
- PER3 (period circadian regulator 3): ExTRI2; PMID 35856182
- FOXO1: ExTRI2 (2 up, 2 down); PMID 31062368, 26977882, 24977668, 31068817
- ATR: ExTRI2 (1 up, 1 down); PMID 25970242, 31266951
- NR1D2: ExTRI2; PMID 36150502
- MXD4: ExTRI2, GEREDB, NTNU Curated (3 up, 3 down); PMID 12418961, 16167342, 22895069, 11420421, 36302855, 30420889
- KLRC1: ExTRI2 (0 up, 2 down); PMID 35158730
- PTPRB: ExTRI2; PMID 29254206
- PRDX2: ExTRI2 (1 up, 1 down); PMID 28661480
- KRT20: ExTRI2 (1 up, 1 down); PMID 15958595, 34625423
- SP3 (Sp3 transcription factor): TFactS; PMID 11085504, 18342022
- ST7: ExTRI2; PMID 30945288
- TNFSF10: ExTRI2; PMID 27358484, 21903094, 15254425
- EIF4EBP1 (eukaryotic translation initiation factor 4E binding protein 1): ExTRI2, GEREDB (1 up, 1 down); PMID 19773438, 32810332, 28915586
- ADORA2B: ExTRI2 (0 up, 3 down); PMID 38174997
- OGG1: ExTRI2 (0 up, 2 down); PMID 36156093
- IGKV2D-24: ExTRI2 (0 up, 2 down); PMID 14525975
- LPP-AS2: ExTRI2 (1 up, 1 down); PMID 32962742, 26003165
- PTPRO: ExTRI2 (1 up, 4 down); PMID 32581055, 28059119
- NFKB2: ExTRI2 (0 up, 5 down); PMID 20598117
- TOP1MT (DNA topoisomerase I mitochondrial): ExTRI2, TRRUST, NTNU Curated (1 up, 1 down); PMID 21531700
- WIF1: ExTRI2, NTNU Curated (0 up, 5 down); PMID 20697356
- MIR26A1 (microRNA 26a-1): ExTRI2 (3 up, 13 down); PMID 25691459, 24735615, 30066905, 35120580, 24140063, 21901171, 18713946, 23538750 and 6 more
- KMT5B: ExTRI2; PMID 25117713
- CCNG1: ExTRI2; PMID 18981217
- FTH1: ExTRI2, GOA, GEREDB (0 up, 2 down); PMID 9924025, 20823165
- CKM: ExTRI2 (0 up, 2 down); PMID 3477514, 2958008
- MIAT: ExTRI2 (1 up, 1 down); PMID 31542685, 33806217, 27852622
- CLOCK: ExTRI2 (0 up, 5 down); PMID 27339797, 26387865, 28174256, 26850841
- EBI3: ExTRI2; PMID 21931777
- MTSS1: ExTRI2; PMID 32929338
- HLA-A: ExTRI2, TRRUST, SIGNOR (1 up, 4 down); PMID 8206526, 2560446
- MLXIP: ExTRI2; PMID 30103944, 27308539
- SMC4: ExTRI2; PMID 31289611
- KLF6: ExTRI2 (0 up, 2 down); PMID 18190704
- MIR1254-1: ExTRI2; PMID 28161631
- NOTCH2: ExTRI2 (1 up, 1 down); PMID 35612556, 33712887, 25311243
- MIR494: ExTRI2; PMID 32138178
- MYOD1: ExTRI2, GEREDB (3 up, 4 down); PMID 1850105, 7970710, 12101422, 2359457, 12397066
- TRIM59: ExTRI2; PMID 20697356
- SPP1: ExTRI2 (2 up, 2 down); PMID 14670931, 12650610, 36433941, 18049863
- FHIT: ExTRI2 (0 up, 4 down); PMID 32059763, 24909176, 12362975, 33341125
- PIAS2: ExTRI2; PMID 16940161
- MT1A: ExTRI2, TFactS; PMID 16703398
- MIR193B: ExTRI2 (0 up, 2 down); PMID 32377743
- HOXB7: ExTRI2; PMID 26697525, 26180042
- MIR320A (microRNA 320a): ExTRI2; PMID 25736597
- PMS2: GEREDB; PMID 12746474
- LMO2: ExTRI2; PMID 28288039
- TPD52: ExTRI2, TFactS (1 up, 1 down); PMID 11085504, 20423888
- CGB5 (chorionic gonadotropin subunit beta 5): ExTRI2; PMID 23438603
- SMAD2: ExTRI2, NTNU Curated (1 up, 3 down); PMID 23825360, 18268325
- WAS: ExTRI2; PMID 37149067
- TBXA2R: ExTRI2; PMID 27487152
- TXK: ExTRI2 (1 up, 1 down); PMID 11968011, 25661443
- TET1: ExTRI2 (1 up, 1 down); PMID 25925565, 31266538, 34997181
- MIR107: ExTRI2; PMID 26722426
- ID3: ExTRI2, HTRI, DoRothEA_A; PMID 12695333, 22906261
- CAV1: ExTRI2, GEREDB, NTNU Curated, Pavlidis2021 (6 up, 16 down); PMID 10918582, 18444242, 11258956, 15712208, 15689376, 29211809, 14500370, 22144662 and 2 more
- RUNX3: ExTRI2 (3 up, 2 down); PMID 28119527, 26756701, 35069677, 35898303, 11932403
- EDN1 (endothelin 1): ExTRI2 (0 up, 2 down); PMID 9348182, 27742621, 10446908
- SFPQ: ExTRI2; PMID 37424803
- WIPI1: ExTRI2 (0 up, 2 down); PMID 37620393
- CYP3A4: ExTRI2, TRRUST (0 up, 4 down); PMID 14575816, 10688605, 12873812
- PAX8: ExTRI2 (1 up, 2 down); PMID 25246276, 30720110
- MIRLET7A1: ExTRI2, GEREDB (1 up, 7 down); PMID 17942906, 27409345, 21903590
- UBE2T: ExTRI2; PMID 30134175
- MIR16-1: ExTRI2 (0 up, 2 down); PMID 22002311, 19591824
- EEF2K: ExTRI2 (1 up, 1 down); PMID 9164713, 8168111
- TGFB2: ExTRI2, HTRI, TFactS, GEREDB, DoRothEA_A (1 up, 2 down); PMID 12695333, 9196027, 29644114, 24039874, 1922083, 23098454
- LOXL2: ExTRI2; PMID 31662451
- FOXA2: ExTRI2 (0 up, 2 down); PMID 24038073, 36906109, 32655129
- PLA2R1: ExTRI2 (0 up, 2 down); PMID 24657971
- COL2A1: ExTRI2 (1 up, 1 down); PMID 30836996, 10366424
- CDKN1B (cyclin dependent kinase inhibitor 1B): ExTRI2, IntAct, SIGNOR, GEREDB, NTNU Curated (3 up, 44 down); PMID 18393360, 11313917, 20059402, 19158484, 11221849, 12393444, 12937171, 21245140 and 33 more
